Reaction: adenosine(2030) in 23S rRNA + S-adenosyl-L-methionine = N(6)-methyladenosine(2030) in 23S rRNA + S-adenosyl-L-homocysteine
Not balanced or not checked.
Compounds:
- adenosine(2030) in 23S rRNA (MNXM1090191; rheaG:10668)
- S-adenosyl-L-methionine (MNXM1363767; chebi:59789), C15H23N6O5S, charge 1, SMILES C[S+](CC[C@H]([NH3+])C(=O)[O-])C[C@H]1O[C@@H](N2C=NC3=C2N=CN=C3N)[C@H](O)[C@@H]1O
- N(6)-methyladenosine(2030) in 23S rRNA (MNXM1090192; rheaG:10669)
- S-adenosyl-L-homocysteine (MNXM1102167; chebi:57856), C14H20N6O5S, charge 0, SMILES NC1=NC=NC2=C1N=CN2[C@@H]1O[C@H](CSCC[C@H]([NH3+])C(=O)[O-])[C@@H](O)[C@H]1O

The same reaction in each source database:
- Rhea: adenosine(2030) in 23S rRNA + S-adenosyl-L-methionine = N(6)-methyladenosine(2030) in 23S rRNA + S-adenosyl-L-homocysteine + H(+)

Names: 23S rRNA (adenine(2030)-N(6))-methyltransferase
EC numbers: 2.1.1.266 (23S rRNA (adenine(2030)-N(6))-methyltransferase)
Source identifiers: Rhea 43736
MetaNetX MNXR168392
